Curated lipid reactions of one Homo sapiens enzyme (SwissLipids):

- 3-hydroxyhexadecanoate + O2 + reduced [NADPH—hemoprotein reductase] => 3,16-dihydroxyhexadecanoate + H+ + H2O + oxidized [NADPH—hemoprotein reductase] [RHEA:39732]
- 3-hydroxyoctadecanoate + O2 + reduced [NADPH—hemoprotein reductase] => 3,18-dihydroxyoctadecanoate + H+ + H2O + oxidized [NADPH—hemoprotein reductase] [RHEA:39736]
- dodecanoate + O2 + reduced [NADPH—hemoprotein reductase] => 12-hydroxydodecanate + H+ + H2O + oxidized [NADPH—hemoprotein reductase] [RHEA:38948]
- O2 + NADPH + menaquinone-4 + H+ => omega-hydroxymenaquinone-4 + H2O + NADP+ [RHEA:41521]
- O2 + H+ + phylloquinone + NADPH => omega-hydroxyphylloquinone + H2O + NADP+ [RHEA:41517]
- O2 + (5Z,8Z,11Z,14Z)-eicosatetraenoate + reduced-[NADPH--hemoprotein reductase] => H2O + 20-hydroxy-(5Z,8Z,11Z,14Z)-eicosatetraenoate + H+ + oxidized-[NADPH--hemoprotein reductase] [RHEA:39756]
- reduced-[NADPH--hemoprotein reductase] + 8-hydroxy-(5Z,9E,11Z,14Z)-eicosatetraenoate + O2 => H2O + 8,20-dihydroxy-(5Z,9E,11Z,14Z)-eicosatetraenoate + oxidized-[NADPH--hemoprotein reductase] + H+ [RHEA:48661]

This is CYP4F11 (Cytochrome P450 4F11, Q9HBI6), Homo sapiens.